Organism: Homo sapiens

Subunits
Transcription initiation factor TFIID subunit 1 (TAF1, UniProt P21675), EC 2.3.1.48; 2.7.11.1. Largest component and core scaffold of the TFIID basal transcription factor complex. Contains novel N- and C-terminal Ser/Thr kinase domains which can autophosphorylate or transphosphorylate other transcription factors. Phosphorylates TP53 on 'Thr-55' which leads to MDM2-mediated degradation of TP53. Phosphorylates GTF2A1 and GTF2F1 on Ser residues. Possesses DNA- binding activity. Essential for progression of the G1 phase of the cell cycle
Transcription initiation factor TFIID subunit 10 (TAF10, UniProt Q12962). TAFs are components of the transcription factor IID (TFIID) complex, PCAF histone acetylase complex and TBP-free TAFII complex (TFTC). TIIFD is a multimeric protein complex that plays a central role in mediating promoter responses to various activators and repressors.
Transcription initiation factor TFIID subunit 11 (TAF11, UniProt Q15544). Core TAFII present in both of the previously described TFIID species which either lack or contain TAFII30 (TFIID alpha and TFIID beta respectively).
Transcription initiation factor TFIID subunit 12 (TAF12, UniProt Q16514). TAFs are components of the transcription factor IID (TFIID) complex, PCAF histone acetylase complex and TBP-free TAFII complex (TFTC). TAFs components-TIIFD are essential for mediating regulation of RNA polymerase transcription.
Transcription initiation factor TFIID subunit 13 (TAF13, UniProt Q15543). TFIID beta-specific TAFII.
TATA-binding protein-associated factor 2N (TAF15, UniProt Q92804). RNA and ssDNA-binding protein that may play specific roles during transcription initiation at distinct promoters. Can enter the preinitiation complex together with the RNA polymerase II (Pol II).
Transcription initiation factor TFIID subunit 4 (TAF4, UniProt O00268). Makes part of TFIID is a multimeric protein complex that plays a central role in mediating promoter responses to various activators and repressors. Potentiates transcriptional activation by the AF-2S of the retinoic acid, vitamin D3 and thyroid hormone
Transcription initiation factor TFIID subunit 5 (TAF5, UniProt Q15542). TAFs are components of the transcription factor IID (TFIID) complex, PCAF histone acetylase complex and TBP-free TAFII complex (TFTC). TAFs components-TIIFD are essential for mediating regulation of RNA polymerase transcription. TAF5/TAFII100 interacts strongly with the histone H4-related TAF6/TAFII80 and the histone H3-related TAF9/TAFII31, as well as a stable complex comprised of both TAF5/TAFII80 and TAF6/TAFII31. Apparently weaker interactions of TAF5/TAFII100 with TBP, TAF1/TAFII250, TAF11/TAFII28, and TAF12/TAFII20, but not TAF7/TAFII55, also have been observed.
Transcription initiation factor TFIID subunit 6 (TAF6, UniProt P49848). TAFs are components of the transcription factor IID (TFIID) complex, PCAF histone acetylase complex and TBP-free TAFII complex (TFTC). TIIFD is multimeric protein complex that plays a central role in mediating promoter responses to various activators and repressors.
Transcription initiation factor TFIID subunit 7 (TAF7, UniProt Q15545). Functions as a component of the DNA-binding general transcription factor complex TFIID, a multimeric protein complex that plays a central role in mediating promoter responses to various activators and repressors. Present in both of the previously described TFIID species which either lack or contain TAFII30 (TFIID alpha and TFIID beta respectively).
Transcription initiation factor TFIID subunit 9 (TAF9, UniProt Q16594). Essential for cell viability. TAF9 and TAF9B are involved in transcriptional activation as well as repression of distinct but overlapping sets of genes. May have a role in gene regulation associated with apoptosis. TAFs are components of the transcription factor IID (TFIID) complex, the TBP-free TAFII complex (TFTC), the PCAF histone acetylase complex and the STAGA transcription coactivator-HAT complex. TFIID or TFTC are essential for the regulation of RNA polymerase II-mediated transcription.
TATA-box-binding protein (TBP, UniProt P20226). General transcription factor that functions at the core of the DNA-binding multiprotein factor TFIID. Binding of TFIID to the TATA box is the initial transcriptional step of the pre-initiation complex (PIC), playing a role in the activation of eukaryotic genes transcribed by RNA polymerase II. Component of the transcription factor SL1/TIF-IB complex, which is involved in the assembly of the PIC (preinitiation complex) during RNA polymerase I-dependent transcription. The rate of PIC formation probably is primarily dependent on the rate of association of SL1 with the rDNA promoter. SL1 is involved in stabilization of nucleolar transcription factor 1/UBTF on rDNA.

Enzyme or complex: TFIID complex 4